Reactions and enzymes of one metabolic pathway
1. 6-hydroxycyclohex-1-ene-1-carbonyl-CoA = cyclohexa-1,5-diene-1-carbonyl-CoA + H2O
   enzyme: cyclohexa-1,5-dienecarbonyl-CoA hydratase (EC 4.2.1.100)
   note: natural substrates
   ids: KEGG R05597; MetaCyc 4.2.1.100-RXN; BRENDA BR29123
2. 6-hydroxycyclohex-1-ene-1-carbonyl-CoA + NAD+ = 6-oxocyclohex-1-ene-1-carbonyl-CoA + NADH + H+
   enzyme: 6-hydroxycyclohex-1-ene-1-carbonyl-CoA dehydrogenase (EC 1.1.1.368)
   note: natural substrates
   ids: KEGG R05581; MetaCyc HADTHAUERA-RXN; BRENDA BR50929
3. a short-chain (3S)-3-hydroxyacyl-CoA = a short-chain trans-2-enoyl-CoA + H2O
   enzyme: 3-hydroxypropionyl-CoA dehydratase (EC 4.2.1.116); short-chain-enoyl-CoA hydratase (EC 4.2.1.150); enoyl-CoA hydratase (EC 4.2.1.17) [Homo sapiens HADHA, ECHS1, EHHADH; Mus musculus Hadha, Echs1, Ehhadh; Escherichia coli K-12 fadB, fadJ, paaF; Arabidopsis thaliana AIM1, ECHIA, At4g16800, MFP2; Bacillus subtilis subsp. subtilis str. 168 fadB]; medium-chain acyl-CoA dehydrogenase (EC 1.3.8.7) [Homo sapiens ACAD9, ACADL, ACADM; Mus musculus Acad9, Acadl, Acadm; Escherichia coli K-12 fadE]
   note: natural substrates
   ids: KEGG R03026; MetaCyc RXN-11667,RXN-15014; SABIO-RK 2876; BRENDA BR51003
4. (S)-3-hydroxybutyryl-CoA + NAD+ = acetoacetyl-CoA + NADH
   enzyme: 3-hydroxybutyryl-CoA dehydrogenase (EC 1.1.1.157) [Bacillus subtilis subsp. subtilis str. 168 mmgB]; 3-hydroxy-2-methylbutyryl-CoA dehydrogenase (EC 1.1.1.178) [Homo sapiens HSD17B10; Mus musculus Hsd17b10]; 3-hydroxyacyl-CoA dehydrogenase (EC 1.1.1.35) [Homo sapiens EHHADH, HSD17B10, HADH; Mus musculus Ehhadh, Hsd17b10, Hadh; Escherichia coli K-12 fadB, fadJ; Arabidopsis thaliana AIM1, MFP2; Bacillus subtilis subsp. subtilis str. 168 fadN]; acetoacetyl-CoA reductase (EC 1.1.1.36)
   note: natural substrates
   ids: KEGG R01975; MetaCyc RXN-11662; SABIO-RK 2018; BRENDA BS188053
5. crotonyl-CoA + acetate = crotonate + acetyl-CoA
   enzyme:  (EC 2.8.3); propionate CoA-transferase (EC 2.8.3.1); glutaconate CoA-transferase (EC 2.8.3.12); butyrate-acetoacetate CoA-transferase (EC 2.8.3.9)
   note: natural substrates
   ids: MetaCyc RXN-15008; SABIO-RK 13019; BRENDA BS358828
6. glutaryl-CoA + oxidized electron-transfer flavoprotein + H+ = (E)-glutaconyl-CoA + reduced electron-transfer flavoprotein
   enzyme: no enzyme assigned
   note: natural substrates, generic, protein
   ids: MetaCyc GLUTARYL-COA-DEHYDROG-RXN
7. cyclohex-1-ene-1-carbonyl-CoA + oxidized electron-transfer flavoprotein + H+ = cyclohex-1,5-diene-1-carbonyl-CoA + reduced electron-transfer flavoprotein
   enzyme: cyclohex-1-ene-1-carbonyl-CoA dehydrogenase (EC 1.3.8.10)
   note: natural substrates, generic, protein
   ids: MetaCyc R265-RXN
8. cyclohexane-1-carbonyl-CoA + oxidized electron-transfer flavoprotein + H+ = cyclohex-1-ene-1-carbonyl-CoA + reduced electron-transfer flavoprotein
   enzyme: cyclohexane-1-carbonyl-CoA dehydrogenase (electron-transfer flavoprotein) (EC 1.3.8.11)
   note: natural substrates, generic, protein
   ids: MetaCyc R282-RXN
9. cyclohexane-1-carbonyl-CoA + H2O = cyclohexane-1-carboxylate + coenzyme A + H+
   enzyme:  (EC 3.1.2)
   note: natural substrates
   ids: MetaCyc RXN-15010
10. 6-oxocyclohex-1-ene-1-carbonyl-CoA + H2O = 2-hydroxy-6-oxocyclohexane-1-carbonyl-CoA
   enzyme: 6-oxocyclohex-1-ene-1-carbonyl-CoA hydratase (EC 3.7.1.21); no enzyme assigned
   note: natural substrates
   ids: MetaCyc RXN-15012; BRENDA BR50995
11. 2 acetyl-CoA = CoA + acetoacetyl-CoA
   enzyme: acetyl-CoA C-myristoyltransferase (EC 2.3.1.155) [Homo sapiens SCP2, ACAA1; Mus musculus Scp2, Acaa1a, Acaa1b]; acetyl-CoA C-acyltransferase (EC 2.3.1.16) [Homo sapiens HADHB, SCP2, ACAA1, ACAA2; Mus musculus Hadhb, Scp2, Acaa1a, Acaa1b, Acaa2; Saccharomyces cerevisiae S288C POT1; Escherichia coli K-12 fadA, fadI; Arabidopsis thaliana KAT1, PED1, KAT5; Bacillus subtilis subsp. subtilis str. 168 fadA]; [acyl-carrier-protein] S-acetyltransferase (EC 2.3.1.38) [Homo sapiens FASN; Mus musculus Fasn; Saccharomyces cerevisiae S288C FAS1]; acetyl-CoA C-acetyltransferase (EC 2.3.1.9) [Homo sapiens ACAT2, ACAA1, ACAT1, ACAA2; Mus musculus Acat2, Acaa1a, Acaa1b, Acat1, Acaa2; Saccharomyces cerevisiae S288C ERG10; Escherichia coli K-12 atoB, yqeF; Arabidopsis thaliana ACCT1, ACCT2; Bacillus subtilis subsp. subtilis str. 168 mmgA]; hydroxymethylglutaryl-CoA reductase (NADPH) (EC 1.1.1.34) [Homo sapiens HMGCR; Mus musculus Hmgcr; Saccharomyces cerevisiae S288C HMG1, HMG2; Arabidopsis thaliana HMG1, HMG2]
   note: natural substrates
   ids: KEGG R00238; MetaCyc ACETYL-COA-ACETYLTRANSFER-RXN; SABIO-RK 531; BRENDA BR44092
12. (E)-glutaconyl-CoA = crotonyl-CoA + CO2
   enzyme: glutaryl-CoA dehydrogenase (ETF) (EC 1.3.8.6) [Homo sapiens GCDH; Mus musculus Gcdh]; no enzyme assigned; methylcrotonoyl-CoA carboxylase (EC 6.4.1.4) [Homo sapiens MCCC1, MCCC2; Mus musculus Mccc1, Mccc2; Arabidopsis thaliana MCCA, MCCB]; glutaconyl-CoA decarboxylase (EC 7.2.4.5)
   note: following after R10074 (ec 1.3.8.6)   requires Na+ and acts as a sodium pump (ec 7.2.4.5); natural substrates
   ids: KEGG R03028; MetaCyc GLUTACONYL-COA-DECARBOXYLASE-RXN; SABIO-RK 2878; BRENDA BR50094
13. 2-hydroxy-6-oxocyclohexane-1-carbonyl-CoA + H2O = 3-hydroxypimeloyl-CoA
   enzyme: no enzyme assigned; 6-oxocyclohex-1-ene-1-carbonyl-CoA hydratase (EC 3.7.1.21)
   note: second step of two-step reaction (R05594, R10696+R05593)   following after R10696; natural substrates
   ids: KEGG R05593; MetaCyc RXN-15013; BRENDA BR50996
14. 3-hydroxypimeloyl-CoA + NAD+ = 3-oxopimeloyl-CoA + NADH + H+
   enzyme: 3-hydroxypimeloyl-CoA dehydrogenase (EC 1.1.1.259); 3-hydroxyacyl-CoA dehydrogenase (EC 1.1.1.35) [Homo sapiens EHHADH, HSD17B10, HADH; Mus musculus Ehhadh, Hsd17b10, Hadh; Escherichia coli K-12 fadB, fadJ; Arabidopsis thaliana AIM1, MFP2; Bacillus subtilis subsp. subtilis str. 168 fadN]
   note: natural substrates
   ids: KEGG R05305; MetaCyc 1.1.1.259-RXN; BRENDA BR22610
15. 3-Oxopimeloyl-CoA + CoA <=> Glutaryl-CoA + Acetyl-CoA
   enzyme:  (EC 2.3.1); acetyl-CoA C-acyltransferase (EC 2.3.1.16) [Homo sapiens HADHB, SCP2, ACAA1, ACAA2; Mus musculus Hadhb, Scp2, Acaa1a, Acaa1b, Acaa2; Saccharomyces cerevisiae S288C POT1; Escherichia coli K-12 fadA, fadI; Arabidopsis thaliana KAT1, PED1, KAT5; Bacillus subtilis subsp. subtilis str. 168 fadA]
   note: natural substrates
   ids: KEGG R05586; MetaCyc RXN-8032
Gene names in square brackets are Swiss-Prot proteins with that EC number.

Pathway: crotonate fermentation (to acetate and cyclohexane carboxylate) (MetaCyc pathway; reactions matched in BKMS-react)